MNXR136841: dicarboxylate acyl-coa dehydrogenase (c10:0)

Reaction: FADH2 + trans-9-carboxynon-2-enoyl-coa = FAD + 9-carboxynonanoyl-coa
Not balanced or not checked.
Compounds:
- FADH2 (MNXM1105762; chebi:58307), C27H33N9O15P2, charge -2, SMILES CC1=CC2=C(C=C1C)N(C[C@H](O)[C@H](O)[C@H](O)COP(=O)([O-])OP(=O)([O-])OC[C@H]1O[C@@H](N3C=NC4=C3N=CN=C4N)[C@H](O)[C@@H]1O)C1=C(N2)C(=O)NC(=O)N1
- trans-9-carboxynon-2-enoyl-coa (MNXM13096; seedM:cpd16604)
- FAD (MNXM1364149; chebi:57692), C27H33N9O15P2, charge 0, SMILES CC1=CC2=C(C=C1C)N(C[C@H](O)[C@H](O)[C@H](O)COP(=O)(O)OP(=O)(O)OC[C@H]1O[C@@H](N3C=NC4=C3N=CN=C4N)[C@H](O)[C@@H]1O)C1=NC(=O)NC(=O)C1=N2
- 9-carboxynonanoyl-coa (MNXM726244; seedM:cpd16607)

The same reaction in each source database:
- ModelSEED rxn12253 (dicarboxylate acyl-coa dehydrogenase (c10:0); C10:0-CARBOXYCOA-DEHYDROGENASE-RXN): FAD + 9-carboxynonanoyl-coa = FADH2 + trans-9-carboxynon-2-enoyl-coa
